Reaction: GDP (MNXM1103285) + alpha-D-Man-(1->2)-alpha-D-Man-(1->2)-alpha-D-Man-(1->3)-[alpha-D-Man-(1->6)]-beta-D-Man-(1->4)-beta-D-GlcNAc-(1->4)-alpha-D-GlcNAc-diphosphodolichol (MNXM726732) = GDP-alpha-D-mannose (MNXM1104188) + CPD-5163 (MNXM507040)
Not balanced or not checked.

The same reaction in each source database:
- ModelSEED: GDP-mannose + CPD-5163 = GDP + CPD-5164

Names: RXN-5465.c

Source identifiers: ModelSEED rxn28312
MetaNetX MNXR178257
